MetaCyc pathway class: Polyketide Biosynthesis

ModelSEED biochemistry holds 190 reactions in this class.

Broader classes: Secondary Metabolite Biosynthesis

Narrower classes: Coumarin Phytoalexin Biosynthesis

Pathways whose reactions all fall in this class (32):
- 4-hydroxycoumarin and dicoumarol biosynthesis (3 reactions)
- 6-methoxymellein biosynthesis (3 reactions)
- 8-O-methylfusarubin biosynthesis (13 reactions)
- aloesone biosynthesis I (1 reactions)
- aloesone biosynthesis II (8 reactions)
- aromatic polyketides biosynthesis (3 reactions)
- aspyridone A biosynthesis (4 reactions)
- aurofusarin biosynthesis (12 reactions)
- barbaloin biosynthesis (5 reactions)
- bassianin and desmethylbassianin biosynthesis (6 reactions)
- bikaverin biosynthesis (7 reactions)
- citreoisocoumarin and bikisocoumarin biosynthesis (4 reactions)
- coelimycin P1 biosynthesis (11 reactions)
- curcumin glucoside biosynthesis (14 reactions)
- curcuminoid biosynthesis (10 reactions)
- dechlorogriseofulvin biosynthesis (3 reactions)
- equisetin biosynthesis (3 reactions)
- flaviolin dimer and mompain biosynthesis (9 reactions)
- fusaric acid biosynthesis (5 reactions)
- fusaridione A biosynthesis (3 reactions)
- fusarin C biosynthesis (7 reactions)
- geranyl diphosphate biosynthesis (1 reactions)
- griseofulvin biosynthesis (9 reactions)
- pentaketide chromone biosynthesis (1 reactions)
- phenylphenalenone biosynthesis (8 reactions)
- plumbagin biosynthesis (3 reactions)
- raspberry ketone biosynthesis (2 reactions)
- salinosporamide A biosynthesis (17 reactions)
- sch210971 and sch210972 biosynthesis (4 reactions)
- tenellin biosynthesis (4 reactions)
- trans-cinnamoyl-CoA biosynthesis (2 reactions)
- viridicatumtoxin biosynthesis (9 reactions)